bisphenol A (part 4 of 8)
Ovis aries, Comparative Toxicogenomics Database, MeSH C006780

- 4-phenylbutyric acid inhibits the reaction [bisphenol A results in increased expression of HSPA5 protein] (PMID 37691111)
- Chloroquine promotes the reaction [bisphenol A results in increased expression of HSPA5 mRNA] (PMID 36841186)
- Chloroquine promotes the reaction [bisphenol A results in increased expression of HSPA5 protein] (PMID 36841186)
- Sirolimus inhibits the reaction [bisphenol A results in increased expression of HSPA5 mRNA] (PMID 36841186)
- Sirolimus inhibits the reaction [bisphenol A results in increased expression of HSPA5 protein] (PMID 36841186)
- Tunicamycin promotes the reaction [bisphenol A results in increased expression of HSPA5 mRNA] (PMID 37691111)
- Tunicamycin promotes the reaction [bisphenol A results in increased expression of HSPA5 protein] (PMID 37691111)
- [[Biotin co-treated with Pantothenic Acid co-treated with INS protein co-treated with Dexamethasone co-treated with 1-Methyl-3-isobutylxanthine co-treated with Rosiglitazone] results in increased susceptibility to bisphenol A] which results in decreased expression of HSPG2 mRNA (PMID 35504463)
- [[Biotin co-treated with Pantothenic Acid co-treated with INS protein co-treated with Dexamethasone co-treated with 1-Methyl-3-isobutylxanthine co-treated with Rosiglitazone] results in increased susceptibility to bisphenol A] which results in decreased expression of HYCC2 mRNA (PMID 35504463)
- [[Biotin co-treated with Pantothenic Acid co-treated with INS protein co-treated with Dexamethasone co-treated with 1-Methyl-3-isobutylxanthine co-treated with Rosiglitazone] results in increased susceptibility to bisphenol A] which results in decreased expression of IDH1 mRNA (PMID 35504463)
- [[Biotin co-treated with Pantothenic Acid co-treated with INS protein co-treated with Dexamethasone co-treated with 1-Methyl-3-isobutylxanthine co-treated with Rosiglitazone] results in increased susceptibility to bisphenol A] which results in decreased expression of IER3 mRNA (PMID 35504463)
- [[Biotin co-treated with Pantothenic Acid co-treated with INS protein co-treated with Dexamethasone co-treated with 1-Methyl-3-isobutylxanthine co-treated with Rosiglitazone] results in increased susceptibility to bisphenol A] which results in decreased expression of IGDCC4 mRNA (PMID 35504463)
- bisphenol A affects the expression of and affects the phosphorylation of IGF1R protein (PMID 39083871)
- neohesperidin inhibits the reaction [bisphenol A affects the expression of and affects the phosphorylation of IGF1R protein] (PMID 39083871)
- [[Biotin co-treated with Pantothenic Acid co-treated with INS protein co-treated with Dexamethasone co-treated with 1-Methyl-3-isobutylxanthine co-treated with Rosiglitazone] results in increased susceptibility to bisphenol A] which results in decreased expression of IGF2R mRNA (PMID 35504463)
- [[Biotin co-treated with Pantothenic Acid co-treated with INS protein co-treated with Dexamethasone co-treated with 1-Methyl-3-isobutylxanthine co-treated with Rosiglitazone] results in increased susceptibility to bisphenol A] which results in decreased expression of IGFBP6 mRNA (PMID 35504463)
- [[Biotin co-treated with Pantothenic Acid co-treated with INS protein co-treated with Dexamethasone co-treated with 1-Methyl-3-isobutylxanthine co-treated with Rosiglitazone] results in increased susceptibility to bisphenol A] which results in decreased expression of IGSF10 mRNA (PMID 35504463)
- [[Biotin co-treated with Pantothenic Acid co-treated with INS protein co-treated with Dexamethasone co-treated with 1-Methyl-3-isobutylxanthine co-treated with Rosiglitazone] results in increased susceptibility to bisphenol A] which results in decreased expression of IGSF9B mRNA (PMID 35504463)
- 4-phenylbutyric acid inhibits the reaction [bisphenol A results in increased expression of IL1B mRNA] (PMID 37691111)
- 4-phenylbutyric acid inhibits the reaction [bisphenol A results in increased expression of IL1B protein] (PMID 37691111)
- Tunicamycin promotes the reaction [bisphenol A results in increased expression of IL1B mRNA] (PMID 37691111)
- Tunicamycin promotes the reaction [bisphenol A results in increased expression of IL1B protein] (PMID 37691111)
- 4-phenylbutyric acid inhibits the reaction [bisphenol A results in increased expression of IL6 mRNA] (PMID 37691111)
- 4-phenylbutyric acid inhibits the reaction [bisphenol A results in increased expression of IL6 protein] (PMID 37691111)
- [[Biotin co-treated with Pantothenic Acid co-treated with INS protein co-treated with Dexamethasone co-treated with 1-Methyl-3-isobutylxanthine co-treated with Rosiglitazone] results in increased susceptibility to bisphenol A] which results in decreased expression of IL6 mRNA (PMID 35504463)
- Tunicamycin promotes the reaction [bisphenol A results in increased expression of IL6 mRNA] (PMID 37691111)
- Tunicamycin promotes the reaction [bisphenol A results in increased expression of IL6 protein] (PMID 37691111)
- [Biotin co-treated with Pantothenic Acid co-treated with INS protein co-treated with Dexamethasone co-treated with 1-Methyl-3-isobutylxanthine co-treated with Rosiglitazone] results in increased susceptibility to bisphenol A (PMID 35504463)
- [[Biotin co-treated with Pantothenic Acid co-treated with INS protein co-treated with Dexamethasone co-treated with 1-Methyl-3-isobutylxanthine co-treated with Rosiglitazone] results in increased susceptibility to bisphenol A] which results in decreased expression of IQGAP2 mRNA (PMID 35504463)
- [[Biotin co-treated with Pantothenic Acid co-treated with INS protein co-treated with Dexamethasone co-treated with 1-Methyl-3-isobutylxanthine co-treated with Rosiglitazone] results in increased susceptibility to bisphenol A] which results in decreased expression of ITGA11 mRNA (PMID 35504463)
- [[Biotin co-treated with Pantothenic Acid co-treated with INS protein co-treated with Dexamethasone co-treated with 1-Methyl-3-isobutylxanthine co-treated with Rosiglitazone] results in increased susceptibility to bisphenol A] which results in decreased expression of ITGA1 mRNA (PMID 35504463)
- [[Biotin co-treated with Pantothenic Acid co-treated with INS protein co-treated with Dexamethasone co-treated with 1-Methyl-3-isobutylxanthine co-treated with Rosiglitazone] results in increased susceptibility to bisphenol A] which results in decreased expression of ITGA2 mRNA (PMID 35504463)
- [[Biotin co-treated with Pantothenic Acid co-treated with INS protein co-treated with Dexamethasone co-treated with 1-Methyl-3-isobutylxanthine co-treated with Rosiglitazone] results in increased susceptibility to bisphenol A] which results in decreased expression of ITGA7 mRNA (PMID 35504463)
- [[Biotin co-treated with Pantothenic Acid co-treated with INS protein co-treated with Dexamethasone co-treated with 1-Methyl-3-isobutylxanthine co-treated with Rosiglitazone] results in increased susceptibility to bisphenol A] which results in decreased expression of ITGA8 mRNA (PMID 35504463)
- [[Biotin co-treated with Pantothenic Acid co-treated with INS protein co-treated with Dexamethasone co-treated with 1-Methyl-3-isobutylxanthine co-treated with Rosiglitazone] results in increased susceptibility to bisphenol A] which results in decreased expression of ITGA9 mRNA (PMID 35504463)
- [[Biotin co-treated with Pantothenic Acid co-treated with INS protein co-treated with Dexamethasone co-treated with 1-Methyl-3-isobutylxanthine co-treated with Rosiglitazone] results in increased susceptibility to bisphenol A] which results in decreased expression of ITGB8 mRNA (PMID 35504463)
- [[Biotin co-treated with Pantothenic Acid co-treated with INS protein co-treated with Dexamethasone co-treated with 1-Methyl-3-isobutylxanthine co-treated with Rosiglitazone] results in increased susceptibility to bisphenol A] which results in decreased expression of JADE1 mRNA (PMID 35504463)
- [[Biotin co-treated with Pantothenic Acid co-treated with INS protein co-treated with Dexamethasone co-treated with 1-Methyl-3-isobutylxanthine co-treated with Rosiglitazone] results in increased susceptibility to bisphenol A] which results in decreased expression of JAG1 mRNA (PMID 35504463)
- [[Biotin co-treated with Pantothenic Acid co-treated with INS protein co-treated with Dexamethasone co-treated with 1-Methyl-3-isobutylxanthine co-treated with Rosiglitazone] results in increased susceptibility to bisphenol A] which results in decreased expression of JUNB mRNA (PMID 35504463)
- [[Biotin co-treated with Pantothenic Acid co-treated with INS protein co-treated with Dexamethasone co-treated with 1-Methyl-3-isobutylxanthine co-treated with Rosiglitazone] results in increased susceptibility to bisphenol A] which results in decreased expression of KATNAL1 mRNA (PMID 35504463)
- [[Biotin co-treated with Pantothenic Acid co-treated with INS protein co-treated with Dexamethasone co-treated with 1-Methyl-3-isobutylxanthine co-treated with Rosiglitazone] results in increased susceptibility to bisphenol A] which results in decreased expression of KCP mRNA (PMID 35504463)
- [[Biotin co-treated with Pantothenic Acid co-treated with INS protein co-treated with Dexamethasone co-treated with 1-Methyl-3-isobutylxanthine co-treated with Rosiglitazone] results in increased susceptibility to bisphenol A] which results in decreased expression of KIAA1958 mRNA (PMID 35504463)
- [[Biotin co-treated with Pantothenic Acid co-treated with INS protein co-treated with Dexamethasone co-treated with 1-Methyl-3-isobutylxanthine co-treated with Rosiglitazone] results in increased susceptibility to bisphenol A] which results in decreased expression of KIF21B mRNA (PMID 35504463)
- [[Biotin co-treated with Pantothenic Acid co-treated with INS protein co-treated with Dexamethasone co-treated with 1-Methyl-3-isobutylxanthine co-treated with Rosiglitazone] results in increased susceptibility to bisphenol A] which results in decreased expression of KIF3A mRNA (PMID 35504463)
- [[Biotin co-treated with Pantothenic Acid co-treated with INS protein co-treated with Dexamethasone co-treated with 1-Methyl-3-isobutylxanthine co-treated with Rosiglitazone] results in increased susceptibility to bisphenol A] which results in decreased expression of KLF12 mRNA (PMID 35504463)
- [[Biotin co-treated with Pantothenic Acid co-treated with INS protein co-treated with Dexamethasone co-treated with 1-Methyl-3-isobutylxanthine co-treated with Rosiglitazone] results in increased susceptibility to bisphenol A] which results in decreased expression of KLHL18 mRNA (PMID 35504463)
- [[Biotin co-treated with Pantothenic Acid co-treated with INS protein co-treated with Dexamethasone co-treated with 1-Methyl-3-isobutylxanthine co-treated with Rosiglitazone] results in increased susceptibility to bisphenol A] which results in decreased expression of KLHL42 mRNA (PMID 35504463)
- [[Biotin co-treated with Pantothenic Acid co-treated with INS protein co-treated with Dexamethasone co-treated with 1-Methyl-3-isobutylxanthine co-treated with Rosiglitazone] results in increased susceptibility to bisphenol A] which results in decreased expression of KMT2A mRNA (PMID 35504463)
- [[Biotin co-treated with Pantothenic Acid co-treated with INS protein co-treated with Dexamethasone co-treated with 1-Methyl-3-isobutylxanthine co-treated with Rosiglitazone] results in increased susceptibility to bisphenol A] which results in decreased expression of KMT2D mRNA (PMID 35504463)
- [[Biotin co-treated with Pantothenic Acid co-treated with INS protein co-treated with Dexamethasone co-treated with 1-Methyl-3-isobutylxanthine co-treated with Rosiglitazone] results in increased susceptibility to bisphenol A] which results in decreased expression of L1CAM mRNA (PMID 35504463)
- [[Biotin co-treated with Pantothenic Acid co-treated with INS protein co-treated with Dexamethasone co-treated with 1-Methyl-3-isobutylxanthine co-treated with Rosiglitazone] results in increased susceptibility to bisphenol A] which results in decreased expression of LAMA5 mRNA (PMID 35504463)
- [[Biotin co-treated with Pantothenic Acid co-treated with INS protein co-treated with Dexamethasone co-treated with 1-Methyl-3-isobutylxanthine co-treated with Rosiglitazone] results in increased susceptibility to bisphenol A] which results in decreased expression of LAMB3 mRNA (PMID 35504463)
- [[Biotin co-treated with Pantothenic Acid co-treated with INS protein co-treated with Dexamethasone co-treated with 1-Methyl-3-isobutylxanthine co-treated with Rosiglitazone] results in increased susceptibility to bisphenol A] which results in decreased expression of LAYN mRNA (PMID 35504463)
- [[Biotin co-treated with Pantothenic Acid co-treated with INS protein co-treated with Dexamethasone co-treated with 1-Methyl-3-isobutylxanthine co-treated with Rosiglitazone] results in increased susceptibility to bisphenol A] which results in decreased expression of LBH mRNA (PMID 35504463)
- [[Biotin co-treated with Pantothenic Acid co-treated with INS protein co-treated with Dexamethasone co-treated with 1-Methyl-3-isobutylxanthine co-treated with Rosiglitazone] results in increased susceptibility to bisphenol A] which results in decreased expression of LCOR mRNA (PMID 35504463)
- [[Biotin co-treated with Pantothenic Acid co-treated with INS protein co-treated with Dexamethasone co-treated with 1-Methyl-3-isobutylxanthine co-treated with Rosiglitazone] results in increased susceptibility to bisphenol A] which results in decreased expression of LCP1 mRNA (PMID 35504463)
- [[Biotin co-treated with Pantothenic Acid co-treated with INS protein co-treated with Dexamethasone co-treated with 1-Methyl-3-isobutylxanthine co-treated with Rosiglitazone] results in increased susceptibility to bisphenol A] which results in decreased expression of LCTL mRNA (PMID 35504463)
- [[Biotin co-treated with Pantothenic Acid co-treated with INS protein co-treated with Dexamethasone co-treated with 1-Methyl-3-isobutylxanthine co-treated with Rosiglitazone] results in increased susceptibility to bisphenol A] which results in decreased expression of LIF mRNA (PMID 35504463)
- [[Biotin co-treated with Pantothenic Acid co-treated with INS protein co-treated with Dexamethasone co-treated with 1-Methyl-3-isobutylxanthine co-treated with Rosiglitazone] results in increased susceptibility to bisphenol A] which results in decreased expression of LIMCH1 mRNA (PMID 35504463)
- [[Biotin co-treated with Pantothenic Acid co-treated with INS protein co-treated with Dexamethasone co-treated with 1-Methyl-3-isobutylxanthine co-treated with Rosiglitazone] results in increased susceptibility to bisphenol A] which results in decreased expression of LMBRD2 mRNA (PMID 35504463)
- [[Biotin co-treated with Pantothenic Acid co-treated with INS protein co-treated with Dexamethasone co-treated with 1-Methyl-3-isobutylxanthine co-treated with Rosiglitazone] results in increased susceptibility to bisphenol A] which results in decreased expression of LMCD1 mRNA (PMID 35504463)
- [[Biotin co-treated with Pantothenic Acid co-treated with INS protein co-treated with Dexamethasone co-treated with 1-Methyl-3-isobutylxanthine co-treated with Rosiglitazone] results in increased susceptibility to bisphenol A] which results in decreased expression of LMLN mRNA (PMID 35504463)
- [[Biotin co-treated with Pantothenic Acid co-treated with INS protein co-treated with Dexamethasone co-treated with 1-Methyl-3-isobutylxanthine co-treated with Rosiglitazone] results in increased susceptibility to bisphenol A] which results in decreased expression of LNPEP mRNA (PMID 35504463)
- [[Biotin co-treated with Pantothenic Acid co-treated with INS protein co-treated with Dexamethasone co-treated with 1-Methyl-3-isobutylxanthine co-treated with Rosiglitazone] results in increased susceptibility to bisphenol A] which results in decreased expression of LPP mRNA (PMID 35504463)
- [[Biotin co-treated with Pantothenic Acid co-treated with INS protein co-treated with Dexamethasone co-treated with 1-Methyl-3-isobutylxanthine co-treated with Rosiglitazone] results in increased susceptibility to bisphenol A] which results in decreased expression of LRIG2 mRNA (PMID 35504463)
- [[Biotin co-treated with Pantothenic Acid co-treated with INS protein co-treated with Dexamethasone co-treated with 1-Methyl-3-isobutylxanthine co-treated with Rosiglitazone] results in increased susceptibility to bisphenol A] which results in decreased expression of LRRC1 mRNA (PMID 35504463)
- [[Biotin co-treated with Pantothenic Acid co-treated with INS protein co-treated with Dexamethasone co-treated with 1-Methyl-3-isobutylxanthine co-treated with Rosiglitazone] results in increased susceptibility to bisphenol A] which results in decreased expression of LRRC4 mRNA (PMID 35504463)
- [[Biotin co-treated with Pantothenic Acid co-treated with INS protein co-treated with Dexamethasone co-treated with 1-Methyl-3-isobutylxanthine co-treated with Rosiglitazone] results in increased susceptibility to bisphenol A] which results in decreased expression of LTBP4 mRNA (PMID 35504463)
- [[Biotin co-treated with Pantothenic Acid co-treated with INS protein co-treated with Dexamethasone co-treated with 1-Methyl-3-isobutylxanthine co-treated with Rosiglitazone] results in increased susceptibility to bisphenol A] which results in decreased expression of LYN mRNA (PMID 35504463)
- [[Biotin co-treated with Pantothenic Acid co-treated with INS protein co-treated with Dexamethasone co-treated with 1-Methyl-3-isobutylxanthine co-treated with Rosiglitazone] results in increased susceptibility to bisphenol A] which results in decreased expression of MAGI1 mRNA (PMID 35504463)
- [[Biotin co-treated with Pantothenic Acid co-treated with INS protein co-treated with Dexamethasone co-treated with 1-Methyl-3-isobutylxanthine co-treated with Rosiglitazone] results in increased susceptibility to bisphenol A] which results in decreased expression of MAOB mRNA (PMID 35504463)
- [[Biotin co-treated with Pantothenic Acid co-treated with INS protein co-treated with Dexamethasone co-treated with 1-Methyl-3-isobutylxanthine co-treated with Rosiglitazone] results in increased susceptibility to bisphenol A] which results in decreased expression of MAP1B mRNA (PMID 35504463)
- [[Biotin co-treated with Pantothenic Acid co-treated with INS protein co-treated with Dexamethasone co-treated with 1-Methyl-3-isobutylxanthine co-treated with Rosiglitazone] results in increased susceptibility to bisphenol A] which results in decreased expression of MAP3K1 mRNA (PMID 35504463)
- [[Biotin co-treated with Pantothenic Acid co-treated with INS protein co-treated with Dexamethasone co-treated with 1-Methyl-3-isobutylxanthine co-treated with Rosiglitazone] results in increased susceptibility to bisphenol A] which results in decreased expression of MAST4 mRNA (PMID 35504463)
- [[Biotin co-treated with Pantothenic Acid co-treated with INS protein co-treated with Dexamethasone co-treated with 1-Methyl-3-isobutylxanthine co-treated with Rosiglitazone] results in increased susceptibility to bisphenol A] which results in decreased expression of MATN2 mRNA (PMID 35504463)
- [[Biotin co-treated with Pantothenic Acid co-treated with INS protein co-treated with Dexamethasone co-treated with 1-Methyl-3-isobutylxanthine co-treated with Rosiglitazone] results in increased susceptibility to bisphenol A] which results in decreased expression of MEF2C mRNA (PMID 35504463)
- [[Biotin co-treated with Pantothenic Acid co-treated with INS protein co-treated with Dexamethasone co-treated with 1-Methyl-3-isobutylxanthine co-treated with Rosiglitazone] results in increased susceptibility to bisphenol A] which results in decreased expression of MEGF10 mRNA (PMID 35504463)
- [[Biotin co-treated with Pantothenic Acid co-treated with INS protein co-treated with Dexamethasone co-treated with 1-Methyl-3-isobutylxanthine co-treated with Rosiglitazone] results in increased susceptibility to bisphenol A] which results in decreased expression of MERTK mRNA (PMID 35504463)
- [[Biotin co-treated with Pantothenic Acid co-treated with INS protein co-treated with Dexamethasone co-treated with 1-Methyl-3-isobutylxanthine co-treated with Rosiglitazone] results in increased susceptibility to bisphenol A] which results in decreased expression of METRNL mRNA (PMID 35504463)
- [[Biotin co-treated with Pantothenic Acid co-treated with INS protein co-treated with Dexamethasone co-treated with 1-Methyl-3-isobutylxanthine co-treated with Rosiglitazone] results in increased susceptibility to bisphenol A] which results in decreased expression of MICAL1 mRNA (PMID 35504463)
- [[Biotin co-treated with Pantothenic Acid co-treated with INS protein co-treated with Dexamethasone co-treated with 1-Methyl-3-isobutylxanthine co-treated with Rosiglitazone] results in increased susceptibility to bisphenol A] which results in decreased expression of MID1 mRNA (PMID 35504463)
- [[Biotin co-treated with Pantothenic Acid co-treated with INS protein co-treated with Dexamethasone co-treated with 1-Methyl-3-isobutylxanthine co-treated with Rosiglitazone] results in increased susceptibility to bisphenol A] which results in decreased expression of MID2 mRNA (PMID 35504463)
- [[Biotin co-treated with Pantothenic Acid co-treated with INS protein co-treated with Dexamethasone co-treated with 1-Methyl-3-isobutylxanthine co-treated with Rosiglitazone] results in increased susceptibility to bisphenol A] which results in decreased expression of MME mRNA (PMID 35504463)
- [[Biotin co-treated with Pantothenic Acid co-treated with INS protein co-treated with Dexamethasone co-treated with 1-Methyl-3-isobutylxanthine co-treated with Rosiglitazone] results in increased susceptibility to bisphenol A] which results in decreased expression of MMP13 mRNA (PMID 35504463)
- [[Biotin co-treated with Pantothenic Acid co-treated with INS protein co-treated with Dexamethasone co-treated with 1-Methyl-3-isobutylxanthine co-treated with Rosiglitazone] results in increased susceptibility to bisphenol A] which results in decreased expression of MTCL2 mRNA (PMID 35504463)
- [[Biotin co-treated with Pantothenic Acid co-treated with INS protein co-treated with Dexamethasone co-treated with 1-Methyl-3-isobutylxanthine co-treated with Rosiglitazone] results in increased susceptibility to bisphenol A] which results in decreased expression of MXRA5 mRNA (PMID 35504463)
- [[Biotin co-treated with Pantothenic Acid co-treated with INS protein co-treated with Dexamethasone co-treated with 1-Methyl-3-isobutylxanthine co-treated with Rosiglitazone] results in increased susceptibility to bisphenol A] which results in decreased expression of MYEF2 mRNA (PMID 35504463)
- [[Biotin co-treated with Pantothenic Acid co-treated with INS protein co-treated with Dexamethasone co-treated with 1-Methyl-3-isobutylxanthine co-treated with Rosiglitazone] results in increased susceptibility to bisphenol A] which results in decreased expression of MYO6 mRNA (PMID 35504463)
- [[Biotin co-treated with Pantothenic Acid co-treated with INS protein co-treated with Dexamethasone co-treated with 1-Methyl-3-isobutylxanthine co-treated with Rosiglitazone] results in increased susceptibility to bisphenol A] which results in decreased expression of MYO9A mRNA (PMID 35504463)
- [[Biotin co-treated with Pantothenic Acid co-treated with INS protein co-treated with Dexamethasone co-treated with 1-Methyl-3-isobutylxanthine co-treated with Rosiglitazone] results in increased susceptibility to bisphenol A] which results in decreased expression of N4BP1 mRNA (PMID 35504463)
- [[Biotin co-treated with Pantothenic Acid co-treated with INS protein co-treated with Dexamethasone co-treated with 1-Methyl-3-isobutylxanthine co-treated with Rosiglitazone] results in increased susceptibility to bisphenol A] which results in decreased expression of NAALADL2 mRNA (PMID 35504463)
- [[Biotin co-treated with Pantothenic Acid co-treated with INS protein co-treated with Dexamethasone co-treated with 1-Methyl-3-isobutylxanthine co-treated with Rosiglitazone] results in increased susceptibility to bisphenol A] which results in decreased expression of NBEAL1 mRNA (PMID 35504463)
- [[Biotin co-treated with Pantothenic Acid co-treated with INS protein co-treated with Dexamethasone co-treated with 1-Methyl-3-isobutylxanthine co-treated with Rosiglitazone] results in increased susceptibility to bisphenol A] which results in decreased expression of NCAM1 mRNA (PMID 35504463)
- [[Biotin co-treated with Pantothenic Acid co-treated with INS protein co-treated with Dexamethasone co-treated with 1-Methyl-3-isobutylxanthine co-treated with Rosiglitazone] results in increased susceptibility to bisphenol A] which results in decreased expression of NCKAP5 mRNA (PMID 35504463)
- [[Biotin co-treated with Pantothenic Acid co-treated with INS protein co-treated with Dexamethasone co-treated with 1-Methyl-3-isobutylxanthine co-treated with Rosiglitazone] results in increased susceptibility to bisphenol A] which results in decreased expression of NEB mRNA (PMID 35504463)
- [[Biotin co-treated with Pantothenic Acid co-treated with INS protein co-treated with Dexamethasone co-treated with 1-Methyl-3-isobutylxanthine co-treated with Rosiglitazone] results in increased susceptibility to bisphenol A] which results in decreased expression of NEDD4L mRNA (PMID 35504463)
- [[Biotin co-treated with Pantothenic Acid co-treated with INS protein co-treated with Dexamethasone co-treated with 1-Methyl-3-isobutylxanthine co-treated with Rosiglitazone] results in increased susceptibility to bisphenol A] which results in decreased expression of NELL2 mRNA (PMID 35504463)
- [[Biotin co-treated with Pantothenic Acid co-treated with INS protein co-treated with Dexamethasone co-treated with 1-Methyl-3-isobutylxanthine co-treated with Rosiglitazone] results in increased susceptibility to bisphenol A] which results in decreased expression of NES mRNA (PMID 35504463)
- [[Biotin co-treated with Pantothenic Acid co-treated with INS protein co-treated with Dexamethasone co-treated with 1-Methyl-3-isobutylxanthine co-treated with Rosiglitazone] results in increased susceptibility to bisphenol A] which results in decreased expression of NEXMIF mRNA (PMID 35504463)
- [[Biotin co-treated with Pantothenic Acid co-treated with INS protein co-treated with Dexamethasone co-treated with 1-Methyl-3-isobutylxanthine co-treated with Rosiglitazone] results in increased susceptibility to bisphenol A] which results in decreased expression of NFAT5 mRNA (PMID 35504463)
